Caption: Schematic diagram of BD5115 metabolite-mediated MYC gene expression via the MAFF/MBP1 signaling pathway. The BD5115 metabolite promoted MAFF gene expression after entering cells. MAFF interacts with MBP1 and binds to the MYC promoter together. Since MBP1 suppresses the MYC gene, MAFF inhibits the function of MBP1 after interacting with MBP1. This allows the MYC gene to be heavily transcribed, thereby promoting the proliferation of IECs.
Paper: Lactobacillus paracasei BD5115-Derived 2-Hydroxy-3-Methylbutyric Acid Promotes Intestinal Epithelial Cells Proliferation by Upregulating the MYC Signaling Pathway. Zhenyi Qiao, et al. Front Nutr. 2022;9:799053. PMC8968858, F7
Pathway figure: Lactobacillus paracasei BD5115-Derived 2-Hydroxy-3-Methylbutyric Acid Promotes Intestinal Epithelial Cells Proliferation by Upregulating the MYC Signaling Pathway
